EC 1.11.1.20, prostamide/prostaglandin F2alpha synthase (SABIO-RK enzyme)
Other names: thioredoxin:(5Z,9alpha,11alpha,13E,15S)-9,11-epidioxy-15-hydroxy-prosta-5,13-dienoate oxidoreductase; prostamide/PGF synthase; prostamide F synthase; prostamide/prostaglandin F synthase; tPGF synthase
Class: Oxidoreductases > Acting on a peroxide as acceptor (peroxidases) > Peroxidase

Reactions measured:
- Reduced thioredoxin + Prostamide H2 <-> Oxidized thioredoxin + Prostamide F2alpha
- Reduced thioredoxin + Prostaglandin H2 <-> Oxidized thioredoxin + Prostaglandin F2alpha
- Reduced thioredoxin + H2O2 <-> H2O + Oxidized thioredoxin
- Reduced thioredoxin + t-Butylhydroperoxide <-> H2O + Oxidized thioredoxin + t-Butanol
- Reduced thioredoxin + Cumene hydroperoxide <-> H2O + Oxidized thioredoxin + 2-Phenyl-2-propanol